Glycogen synthesis: reactions of human microbiome metabolites

Source: MiMeDB, the Microbial Metabolites Database

Reactions (main precursor => main product)
L-Tyrosine => Uridine 5'-diphosphate; enzyme: Glycogenin-2; found in 4 microbes, among them Saccharomyces cerevisiae; source RHEA
Uridine diphosphate glucose => Uridine 5'-diphosphate; enzyme: Glycogenin-2; found in 4 microbes, among them Saccharomyces cerevisiae; source RHEA